Autosomal recessive spinocerebellar ataxias with axonal neuropathy
KEGG disease H02573
Category: Neurodegenerative disease

Autosomal recessive spinocerebellar ataxias with axonal neuropathy (SCAN) is a heterogeneous group of inherited neurodegenerative disorders characterized by ataxia, cerebellar atrophy, and polyneuropathy.

## Genes
(SCAN1) TDP1 (tyrosyl-DNA phosphodiesterase 1)
(SCAN2) SETX (senataxin)
(SCAN3) COA7 (cytochrome c oxidase assembly factor 7)

## Pathways
Base excision repair (hsa03410)

## Networks
Base excision repair (nt06504)

## Parent group
Autosomal recessive spinocerebellar ataxias

## Classification
Human diseases in ICD-11 classification > 08 Diseases of the nervous system > Movement disorders > 8A03  Ataxic disorders
Pathway-based classification of diseases > Replication, repair and transcription > nt06504  Base excision repair

## Cross-references
ICD-11: 8A03.16
MeSH: C537308
OMIM: 607250 606002 618387

## References
Hirano R et al. Spinocerebellar ataxia with axonal neuropathy: consequence of a Tdp1 recessive neomorphic mutation? EMBO J 26:4732-43 (2007) PMID:17948061 [SCAN1]
Chiang PI et al. A Novel SETX Mutation in a Taiwanese Patient with Autosomal Recessive Cerebellar Ataxia Detected by Targeted Next-Generation Sequencing, and a Literature Review. Brain Sci 12:173 (2022) PMID:35203940 [SCAN2]
Higuchi Y et al. Mutations in COA7 cause spinocerebellar ataxia with axonal neuropathy. Brain 141:1622-1636 (2018) PMID:29718187 [SCAN3]
